BioModels BIOMD0000000205: Ung2008_EGFR_Endocytosis (part 1 of 2)

Organism: Eukaryota
Publication: PMID 18505685
Annotated as: GO:0007173, GO:0006897, KEGG hsa04010, KEGG hsa04070

Model reproduces the various plots in the publication for "Control" concentrations. Model successfully tested on MathSBML.
Publication: Simulation of the regulation of EGFR endocytosis and EGFR-ERK signaling by endophilin-mediated RhoA-EGFR crosstalk. | Ung CY, Li H, Ma XH, Jia J, Li BW, Low BC, Chen YZ | FEBS letters , 6/ 2008 , Volume 582 , pages: 2283-2290 , PubMed ID: 18505685 | Bioinformatics and Drug Design Group, Department of Pharmacy, National University of Singapore, 3 Science Drive 2, Singapore 117543, Singapore. | Deregulations of EGFR endocytosis in EGFR-ERK signaling are known to cause cancers and developmental disorders. Mutations that impaired c-Cbl-EGFR association delay EGFR endocytosis and produce higher mitogenic signals in lung cancer. ROCK, an effector of small GTPase RhoA was shown to negatively regulate EGFR endocytosis via endophilin A1. A mathematical model was developed to study how RhoA and ROCK regulate EGFR endocytosis. Our study suggested that over-expressing RhoA as well as ROCK prolonged ERK activation partly by reducing EGFR endocytosis. Overall, our study hypothesized an alternative role of RhoA in tumorigenesis in addition to its regulation of cytoskeleton and cell motility.

Compartments: Cell (size 1) GO:0005623

Species
- EGF: symbol species_0; initial 0.0081967; UniProt P07522 Egf
- EGFR: symbol species_1; initial 0.3; UniProt Q9QX70
- EGF-EGFR: symbol species_2; initial 0; UniProt Q9QX70; UniProt P07522 Egf
- EGF-EGFR-2: symbol species_3; initial 0; UniProt Q9QX70; UniProt P07522 Egf
- EGF-pEGFR-2: symbol species_4; initial 0; UniProt Q9QX70; UniProt P07522 Egf
- SHP: symbol species_5; initial 0.1; UniProt Q06124 PTPN11
- EGF-pEGFR-2-SHP: symbol species_6; initial 0; UniProt Q9QX70; UniProt P07522 Egf; UniProt Q06124 PTPN11
- Shc: symbol species_7; initial 1; UniProt P98077 SHC2
- EGF-pEGFR-2-Shc: symbol species_8; initial 0; UniProt Q9QX70; UniProt P07522 Egf; UniProt P98077 SHC2
- EGF-pEGFR-2-pShc: symbol species_9; initial 0; UniProt Q9QX70; UniProt P07522 Egf; UniProt P98077 SHC2
- pShc: symbol species_10; initial 0; UniProt P98077 SHC2
- pShc-SHP: symbol species_11; initial 0; UniProt Q06124 PTPN11; UniProt P98077 SHC2
- Grb2: symbol species_12; initial 1; UniProt P62993 GRB2
- EGF-pEGFR-2-pShc-Grb2: symbol species_13; initial 0; UniProt Q9QX70; UniProt P07522 Egf; UniProt P98077 SHC2; UniProt P62993 GRB2
- SOS: symbol species_14; initial 0.3; UniProt Q07889 SOS1
- EGF-pEGFR-2-pShc-Grb2-SOS: symbol species_15; initial 0; UniProt Q9QX70; UniProt P07522 Egf; UniProt P98077 SHC2; UniProt P62993 GRB2; UniProt Q07889 SOS1
- Grb2-SOS: symbol species_16; initial 0; UniProt P62993 GRB2; UniProt Q07889 SOS1
- RasGDP: symbol species_17; initial 0.15; CHEBI:17552; UniProt P62070 RRAS2
- EGF-pEGFR-2-pShc-Grb2-SOS-RasGDP: symbol species_18; initial 0; CHEBI:17552; UniProt Q9QX70; UniProt P07522 Egf; UniProt P98077 SHC2; UniProt P62993 GRB2; UniProt Q07889 SOS1; UniProt P62070 RRAS2
- RasGTP: symbol species_19; initial 0; CHEBI:15996; UniProt P62070 RRAS2
- EGF-pEGFR-2-Grb2: symbol species_20; initial 0; UniProt Q9QX70; UniProt P07522 Egf; UniProt P62993 GRB2
- EGF-pEGFR-2-Grb2-SOS: symbol species_21; initial 0; UniProt Q9QX70; UniProt P07522 Egf; UniProt P62993 GRB2; UniProt Q07889 SOS1
- EGF-pEGFR-2-Grb2-SOS-RasGDP: symbol species_22; initial 0; CHEBI:17552; UniProt Q9QX70; UniProt P07522 Egf; UniProt P62993 GRB2; UniProt Q07889 SOS1; UniProt P62070 RRAS2
- Raf: symbol species_23; initial 0.5; UniProt P04049 RAF1
- Raf-RasGTP: symbol species_24; initial 0; CHEBI:15996; UniProt P62070 RRAS2; UniProt P04049 RAF1
- pRaf: symbol species_25; initial 0; UniProt P04049 RAF1
- MEK: symbol species_26; initial 0.68; UniProt Q02750 MAP2K1
- pRaf-MEK: symbol species_27; initial 0; UniProt P04049 RAF1; UniProt Q02750 MAP2K1
- pMEK: symbol species_28; initial 0; UniProt Q02750 MAP2K1
- pRaf-pMEK: symbol species_29; initial 0; UniProt P04049 RAF1; UniProt Q02750 MAP2K1
- ppMEK: symbol species_30; initial 0; UniProt Q02750 MAP2K1
- ERK: symbol species_31; initial 0.4; UniProt P28482 MAPK1
- ppMEK-ERK: symbol species_32; initial 0; UniProt Q02750 MAP2K1; UniProt P28482 MAPK1
- pERK: symbol species_33; initial 0; UniProt P28482 MAPK1
- ppMEK-pERK: symbol species_34; initial 0; UniProt Q02750 MAP2K1; UniProt P28482 MAPK1
- ppERK: symbol species_35; initial 0; UniProt P28482 MAPK1
- Pase: symbol species_36; initial 0.5
- pRaf-Pase: symbol species_37; initial 0; UniProt P04049 RAF1
- PP2A: symbol species_38; initial 0.02; UniProt P35813 PPM1A
- ppMEK-PP2A: symbol species_39; initial 0; UniProt Q02750 MAP2K1; UniProt P35813 PPM1A
- pMEK-PP2A: symbol species_40; initial 0; UniProt Q02750 MAP2K1; UniProt P35813 PPM1A
- MKP3: symbol species_41; initial 0.002; UniProt Q16828 DUSP6
- ppERK-MKP3: symbol species_42; initial 0; UniProt P28482 MAPK1; UniProt Q16828 DUSP6
- pERK-MKP3: symbol species_43; initial 0; UniProt P28482 MAPK1; UniProt Q16828 DUSP6
- RasGAP: symbol species_44; initial 0.1; UniProt P20936 RASA1
- RasGTP-RasGAP: symbol species_45; initial 0; UniProt P62070 RRAS2; UniProt P20936 RASA1
- ppERK-EGF-pEGFR-2-pShc-Grb2-SOS: symbol species_46; initial 0; UniProt Q9QX70; UniProt P07522 Egf; UniProt P98077 SHC2; UniProt P62993 GRB2; UniProt Q07889 SOS1; UniProt P28482 MAPK1
- pSOS: symbol species_47; initial 0; UniProt Q07889 SOS1
- ppERK-EGF-pEGFR-2-Grb2-SOS: symbol species_48; initial 0; UniProt Q9QX70; UniProt P07522 Egf; UniProt P62993 GRB2; UniProt Q07889 SOS1; UniProt P28482 MAPK1
- PI3K: symbol species_49; initial 0.01; UniProt Q8WYR1 PIK3R5
- EGF-pEGFR-2-PI3K: symbol species_50; initial 0; UniProt Q9QX70; UniProt Q8WYR1 PIK3R5
- EGF-pEGFF-2: symbol species_51; initial 0; UniProt P07522 Egf
- pPI3K: symbol species_52; initial 0; UniProt Q8WYR1 PIK3R5
- TP4: symbol species_53; initial 0.2
- pPI3K-TP4: symbol species_54; initial 0; UniProt Q8WYR1 PIK3R5
- PIP2: symbol species_55; initial 0.5; CHEBI:16152
- pPI3K-PIP2: symbol species_56; initial 0; CHEBI:16152; UniProt Q8WYR1 PIK3R5
- PIP3: symbol species_57; initial 0.5; CHEBI:16618
- Akt: symbol species_58; initial 0.1; UniProt P31749 AKT1
- Akt-PIP3: symbol species_59; initial 0; CHEBI:16618; UniProt P31749 AKT1
- PDK1: symbol species_60; initial 0.1; UniProt O15530 PDPK1
- Akt-PIP3-PDK1: symbol species_61; initial 0; CHEBI:16618; UniProt P31749 AKT1; UniProt O15530 PDPK1
- pAkt-PIP3: symbol species_62; initial 0; CHEBI:16618; UniProt P31749 AKT1
- pAkt: symbol species_63; initial 0; UniProt P31749 AKT1
- Takt: symbol species_64; initial 0.1
- pAkt-PIP3-Takt: symbol species_65; initial 0; CHEBI:16618; UniProt P31749 AKT1
- pRaf-pAkt-PIP3: symbol species_66; initial 0; CHEBI:16618; UniProt P04049 RAF1; UniProt P31749 AKT1
- ppRaf: symbol species_67; initial 0; UniProt P04049 RAF1
- pROK: symbol species_68; initial 0; UniProt Q13464 ROCK1
- PTEN: symbol species_69; initial 0.1; UniProt P60484 PTEN
- pROK-PTEN: symbol species_70; initial 0; UniProt Q13464 ROCK1; UniProt P60484 PTEN
- pPTEN: symbol species_71; initial 0; UniProt P60484 PTEN
- pPTEN-PIP3: symbol species_72; initial 0; CHEBI:16618; UniProt P60484 PTEN
- RacGEF: symbol species_73; initial 0.1; UniProt Q15052 ARHGEF6
- PIP3-RacGEF: symbol species_74; initial 0; CHEBI:16618; UniProt Q15052 ARHGEF6
- RacGDP: symbol species_75; initial 0.2; CHEBI:17552; UniProt P63000 RAC1
- PIP3-RacGEF-RacGDP: symbol species_76; initial 0; CHEBI:17552; CHEBI:16618; UniProt P63000 RAC1; UniProt Q15052 ARHGEF6
- RacGTP: symbol species_77; initial 0; CHEBI:15996; UniProt P63000 RAC1
- RhoGDI: symbol species_78; initial 0.1; UniProt P52565 ARHGDIA
- RhoGDI-RacGDP: symbol species_79; initial 0; CHEBI:17552; UniProt P63000 RAC1; UniProt P52565 ARHGDIA
- RacGAP: symbol species_80; initial 0.1
- RacGTP-RacGAP: symbol species_81; initial 0; CHEBI:15996; UniProt P63000 RAC1
- RhoGDP: symbol species_82; initial 0.15; UniProt P61586 RHOA
- RhoGDP-RhoGDI: symbol species_83; initial 0; UniProt P61586 RHOA; UniProt P52565 ARHGDIA
- pRhoGEF: symbol species_84; initial 0; UniProt Q9NZN5 ARHGEF12
- RhoGDP-pRhoGEF: symbol species_85; initial 0; UniProt P61586 RHOA; UniProt Q9NZN5 ARHGEF12
- RhoGTP: symbol species_86; initial 0; CHEBI:15996; UniProt P61586 RHOA
- EGF-pEGFR-2-RasGAP: symbol species_87; initial 0; UniProt Q9QX70; UniProt P07522 Egf; UniProt P20936 RASA1
- EGF-pEGFR-2-RasGAP-RasGTP: symbol species_88; initial 0; CHEBI:15996; UniProt Q9QX70; UniProt P07522 Egf; UniProt P62070 RRAS2; UniProt P20936 RASA1
- EGF-pEGFR2-RasGAP: symbol species_89; initial 0; UniProt Q9QX70; UniProt P07522 Egf; UniProt P20936 RASA1
- SHP2: symbol species_90; initial 0.1; UniProt Q06124 PTPN11
- EGF-pEGFR-2-pShc-Grb2-SHP2: symbol species_91; initial 0; UniProt Q9QX70; UniProt P07522 Egf; UniProt Q06124 PTPN11; UniProt P98077 SHC2; UniProt P62993 GRB2
- EGF-pEGFR-2-Grb2-SHP2: symbol species_92; initial 0; UniProt Q9QX70; UniProt P07522 Egf; UniProt Q06124 PTPN11; UniProt P62993 GRB2
- EGF-pEGFR-2-pShc-Grb2-SHP2-pRhoGEF: symbol species_93; initial 0; UniProt Q9QX70; UniProt P07522 Egf; UniProt Q06124 PTPN11; UniProt P98077 SHC2; UniProt P62993 GRB2; UniProt Q9NZN5 ARHGEF12
- RhoGEF: symbol species_94; initial 0.1; UniProt Q9NZN5 ARHGEF12
- pRhoGAP: symbol species_95; initial 0
- EGF-pEGFR-2-pShc-Grb2-SHP2-pRhoGAP: symbol species_96; initial 0; UniProt Q9QX70; UniProt P07522 Egf; UniProt Q06124 PTPN11; UniProt P98077 SHC2; UniProt P62993 GRB2
- RhoGAP: symbol species_97; initial 0.5
- EGF-pEGFR-2-Grb2-SHP2-pRhoGEF: symbol species_98; initial 0; UniProt Q9QX70; UniProt P07522 Egf; UniProt Q06124 PTPN11; UniProt P62993 GRB2; UniProt Q9NZN5 ARHGEF12
- EGF-pEGFR-2-Grb2-SHP2-pRhoGAP: symbol species_99; initial 0; UniProt Q9QX70; UniProt P07522 Egf; UniProt Q06124 PTPN11; UniProt P62993 GRB2
- EGF-pEGFR-2-RasGAP-SHP2: symbol species_100; initial 0; UniProt Q9QX70; UniProt P07522 Egf; UniProt Q06124 PTPN11; UniProt P20936 RASA1
- pSrc: symbol species_101; initial 0; UniProt P12931 SRC
- pSrc-RhoGEF: symbol species_102; initial 0; UniProt Q9NZN5 ARHGEF12; UniProt P12931 SRC
- pSrc-RhoGAP: symbol species_103; initial 0; UniProt P12931 SRC
- pRhoGAP-RhoGTP: symbol species_104; initial 0; UniProt P61586 RHOA
- ROK: symbol species_105; initial 0.68; UniProt Q13464 ROCK1
- RhoGTP-ROK: symbol species_106; initial 0; UniProt P61586 RHOA; UniProt Q13464 ROCK1
- Src: symbol species_107; initial 0.518; UniProt P12931 SRC
- EGF-pEGFR-2-Src: symbol species_108; initial 0; UniProt Q9QX70; UniProt P07522 Egf; UniProt P12931 SRC
- EGF-pEGFR-2-pSrc: symbol species_109; initial 0; UniProt Q9QX70; UniProt P07522 Egf; UniProt P12931 SRC
- EGF-pEGRF-2: symbol species_110; initial 0; UniProt Q9QX70; UniProt P07522 Egf
- TP7: symbol species_111; initial 0.518
- pSrc-TP7: symbol species_112; initial 0; UniProt P12931 SRC
- Src-TP7: symbol species_113; initial 0; UniProt P12931 SRC
- Cbl-CIN85: symbol species_114; initial 0.8; UniProt Q96B97 SH3KBP1
- EGF-pEGFR-2-pShc-Grb2-SOS-Cbl-CIN85: symbol species_115; initial 0; UniProt Q96B97 SH3KBP1; UniProt Q9QX70; UniProt P07522 Egf; UniProt P98077 SHC2; UniProt P62993 GRB2; UniProt Q07889 SOS1
- EGF-pEGFR-2-Grb2-SOS-Cbl-CIN85: symbol species_116; initial 0; UniProt Q96B97 SH3KBP1; UniProt Q9QX70; UniProt P07522 Egf; UniProt P62993 GRB2; UniProt Q07889 SOS1
- EPn: symbol species_117; initial 0.5; UniProt Q99962 SH3GL2
- EGF-pEGFR-2-pShc-Grb2-SOS-Cbl-CIN85-EPn: symbol species_118; initial 0; UniProt Q96B97 SH3KBP1; UniProt Q9QX70; UniProt P07522 Egf; UniProt P98077 SHC2; UniProt P62993 GRB2; UniProt Q07889 SOS1; UniProt Q99962 SH3GL2
- EGF-pEGFR-2-Grb2-SOS-Cbl-CIN85-EPn: symbol species_119; initial 0; UniProt Q96B97 SH3KBP1; UniProt Q9QX70; UniProt P07522 Egf; UniProt P62993 GRB2; UniProt Q07889 SOS1; UniProt Q99962 SH3GL2
- EGF-pEGFR-2-degrade: symbol species_120; initial 0
- pShc-Grb2-SOS: symbol species_121; initial 0; UniProt P98077 SHC2; UniProt P62993 GRB2; UniProt Q07889 SOS1
- Pro-EGFR: symbol species_122; initial 3000; UniProt Q9QX70
- pROK-EPn: symbol species_123; initial 0; UniProt Q13464 ROCK1; UniProt Q99962 SH3GL2
- pEPn: symbol species_124; initial 0; UniProt Q99962 SH3GL2
- MPase: symbol species_125; initial 1
- pEPn-MPase: symbol species_126; initial 0; UniProt Q99962 SH3GL2
- pEPn-Mpase: symbol species_127; initial 0; UniProt Q99962 SH3GL2
- Ras-GTP-RhoGEF: symbol species_128; initial 0
- ppERK-pROK: symbol species_129; initial 0; UniProt P28482 MAPK1; UniProt Q13464 ROCK1
- MEKK1abcdef: symbol species_130; initial 0.5; UniProt Q13233 MAP3K1
- Grb2-MEKK1abcdef: symbol species_131; initial 0; UniProt Q13233 MAP3K1; UniProt P62993 GRB2
- EGF-pEGFR-2-pShc-Grb2-MEKK1abcdef: symbol species_132; initial 0; UniProt Q9QX70; UniProt P98077 SHC2; UniProt P62993 GRB2; UniProt Q13233 MAP3K1
- EGF-pEGFR-2-Grb2-MEKK1abcdef: symbol species_133; initial 0; UniProt Q9QX70; UniProt P07522 Egf; UniProt P62993 GRB2; UniProt Q13233 MAP3K1
- EGF-pEGFR-2-pShc-Grb2-MEKK1abMEKcdef: symbol species_134; initial 0; UniProt Q9QX70; UniProt P07522 Egf; UniProt P98077 SHC2; UniProt P62993 GRB2; UniProt Q02750 MAP2K1; UniProt Q13233 MAP3K1
- EGF-pEGFR-2-pShc-Grb2-MEKK1abpMEKcdef: symbol species_135; initial 0; UniProt Q9QX70; UniProt P07522 Egf; UniProt P98077 SHC2; UniProt P62993 GRB2; UniProt Q02750 MAP2K1; UniProt Q13233 MAP3K1
- EGF-pEGFR-2-pShc-Grb2-MEKK1abppMEKcdef: symbol species_136; initial 0; UniProt Q9QX70; UniProt P07522 Egf; UniProt P98077 SHC2; UniProt P62993 GRB2; UniProt Q02750 MAP2K1; UniProt Q13233 MAP3K1
- EGF-pEGFR-2-Grb2-MEKK1abMEKcdef: symbol species_137; initial 0; UniProt Q9QX70; UniProt P07522 Egf; UniProt P62993 GRB2; UniProt Q02750 MAP2K1; UniProt Q13233 MAP3K1
- EGF-pEGFR-2-Grb2-MEKK1abpMEKcdef: symbol species_138; initial 0; UniProt Q9QX70; UniProt P07522 Egf; UniProt P62993 GRB2; UniProt Q02750 MAP2K1; UniProt Q13233 MAP3K1
- EGF-pEGFR-2-Grb2-MEKK1abppMEKcdef: symbol species_139; initial 0; UniProt Q9QX70; UniProt P07522 Egf; UniProt P62993 GRB2; UniProt Q02750 MAP2K1; UniProt Q13233 MAP3K1
- EGF-pEGFR-2-pShc-Grb2-MEKK1aRafbcdef: symbol species_140; initial 0; UniProt Q9QX70; UniProt P07522 Egf; UniProt P98077 SHC2; UniProt P62993 GRB2; UniProt Q13233 MAP3K1
- EGF-pEGFR-2-pShc-Grb2-MEKK1aRafbMEKcdef: symbol species_141; initial 0; UniProt Q9QX70; UniProt P07522 Egf; UniProt P98077 SHC2; UniProt P62993 GRB2; UniProt P04049 RAF1; UniProt Q02750 MAP2K1; UniProt Q13233 MAP3K1
- EGF-pEGFR-2-pShc-Grb2-MEKK1aRafbpMEKcdef: symbol species_142; initial 0; UniProt Q9QX70; UniProt P07522 Egf; UniProt P98077 SHC2; UniProt P62993 GRB2; UniProt P04049 RAF1; UniProt Q02750 MAP2K1; UniProt Q13233 MAP3K1
- EGF-pEGFR-2-pShc-Grb2-MEKK1aRafbppMEKcdef: symbol species_143; initial 0; UniProt Q9QX70; UniProt P07522 Egf; UniProt P98077 SHC2; UniProt P62993 GRB2; UniProt P04049 RAF1; UniProt Q02750 MAP2K1; UniProt Q13233 MAP3K1
- EGF-pEGFR-2-Grb2-MEKK1aRafbcdef: symbol species_144; initial 0; UniProt Q9QX70; UniProt P07522 Egf; UniProt P62993 GRB2; UniProt P04049 RAF1; UniProt Q13233 MAP3K1
- EGF-pEGFR-2-Grb2-MEKK1aRafbMEKcdef: symbol species_145; initial 0; UniProt Q9QX70; UniProt P07522 Egf; UniProt P62993 GRB2; UniProt P04049 RAF1; UniProt Q02750 MAP2K1; UniProt Q13233 MAP3K1
- EGF-pEGFR-2-Grb2-MEKK1aRafbpMEKcdef: symbol species_146; initial 0; UniProt Q9QX70; UniProt P07522 Egf; UniProt P62993 GRB2; UniProt P04049 RAF1; UniProt Q02750 MAP2K1; UniProt Q13233 MAP3K1
- EGF-pEGFR-2-Grb2-MEKK1aRafbppMEKcdef: symbol species_147; initial 0; UniProt Q9QX70; UniProt P07522 Egf; UniProt P62993 GRB2; UniProt P04049 RAF1; UniProt Q02750 MAP2K1; UniProt Q13233 MAP3K1
- EGF-pEGFR-2-pShc-Grb2-MEKK1abcdefRasGTP: symbol species_148; initial 0; CHEBI:15996; UniProt Q9QX70; UniProt P07522 Egf; UniProt P98077 SHC2; UniProt P62993 GRB2; UniProt P62070 RRAS2; UniProt Q13233 MAP3K1
- EGF-pEGFR-2-pShc-Grb2-MEKK1abMEKcdefRasGTP: symbol species_149; initial 0; CHEBI:15996; UniProt Q9QX70; UniProt P07522 Egf; UniProt P98077 SHC2; UniProt P62993 GRB2; UniProt P62070 RRAS2; UniProt Q02750 MAP2K1; UniProt Q13233 MAP3K1
- EGF-pEGFR-2-pShc-Grb2-MEKK1abpMEKcdefRasGTP: symbol species_150; initial 0; CHEBI:15996; UniProt Q9QX70; UniProt P07522 Egf; UniProt P98077 SHC2; UniProt P62993 GRB2; UniProt P62070 RRAS2; UniProt Q02750 MAP2K1; UniProt Q13233 MAP3K1
- EGF-pEGFR-2-pShc-Grb2-MEKK1abppMEKcdefRasGTP: symbol species_151; initial 0; CHEBI:15996; UniProt Q9QX70; UniProt P07522 Egf; UniProt P98077 SHC2; UniProt P62993 GRB2; UniProt P62070 RRAS2; UniProt Q02750 MAP2K1; UniProt Q13233 MAP3K1
- EGF-pEGFR-2-Grb2-MEKK1abcdefRasGTP: symbol species_152; initial 0; CHEBI:15996; UniProt Q9QX70; UniProt P07522 Egf; UniProt P62993 GRB2; UniProt P62070 RRAS2; UniProt Q13233 MAP3K1
- EGF-pEGFR-2-Grb2-MEKK1abMEKcdefRasGTP: symbol species_153; initial 0; CHEBI:15996; UniProt Q9QX70; UniProt P07522 Egf; UniProt P62993 GRB2; UniProt P62070 RRAS2; UniProt Q02750 MAP2K1; UniProt Q13233 MAP3K1
- EGF-pEGFR-2-Grb2-MEKK1abpMEKcdefRasGTP: symbol species_154; initial 0; CHEBI:15996; UniProt Q9QX70; UniProt P07522 Egf; UniProt P62993 GRB2; UniProt P62070 RRAS2; UniProt Q02750 MAP2K1; UniProt Q13233 MAP3K1
- EGF-pEGFR-2-Grb2-MEKK1abppMEKcdefRasGTP: symbol species_155; initial 0; CHEBI:15996; UniProt Q9QX70; UniProt P07522 Egf; UniProt P62993 GRB2; UniProt P62070 RRAS2; UniProt Q02750 MAP2K1; UniProt Q13233 MAP3K1
- EGF-pEGFR-2-pShc-Grb2-MEKK1abppMEKcERKdefRasGTP: symbol species_156; initial 0; CHEBI:15996; UniProt Q9QX70; UniProt P07522 Egf; UniProt P98077 SHC2; UniProt P62993 GRB2; UniProt P62070 RRAS2; UniProt Q02750 MAP2K1; UniProt P28482 MAPK1
- EGF-pEGFR-2-pShc-Grb2-MEKK1abppMEKcpERKdefRasGTP: symbol species_157; initial 0; CHEBI:15996; UniProt Q9QX70; UniProt P07522 Egf; UniProt P98077 SHC2; UniProt P62993 GRB2; UniProt P62070 RRAS2; UniProt Q02750 MAP2K1; UniProt P28482 MAPK1
- EGF-pEGFR-2-pShc-Grb2-MEKK1abppMEKcppERKdefRasGTP: symbol species_158; initial 0; CHEBI:15996; UniProt Q9QX70; UniProt P07522 Egf; UniProt P98077 SHC2; UniProt P62993 GRB2; UniProt P62070 RRAS2; UniProt Q02750 MAP2K1; UniProt P28482 MAPK1
- EGF-pEGFR-2-Grb2-MEKK1abppMEKcERKdefRasGTP: symbol species_159; initial 0; CHEBI:15996; UniProt Q9QX70; UniProt P07522 Egf; UniProt P62993 GRB2; UniProt P62070 RRAS2; UniProt Q02750 MAP2K1; UniProt P28482 MAPK1
- EGF-pEGFR-2-Grb2-MEKK1abppMEKcpERKdefRasGTP: symbol species_160; initial 0; CHEBI:15996; UniProt Q9QX70; UniProt P07522 Egf; UniProt P62993 GRB2; UniProt P62070 RRAS2; UniProt Q02750 MAP2K1; UniProt P28482 MAPK1
- EGF-pEGFR-2-Grb2-MEKK1abppMEKcppERKdefRasGTP: symbol species_161; initial 0; CHEBI:15996; UniProt P07522 Egf; UniProt P62993 GRB2; UniProt P62070 RRAS2; UniProt Q02750 MAP2K1; UniProt P28482 MAPK1
- EGF-pEGFR-2-pShc-Grb2-MEKK1apRafbcdef: symbol species_162; initial 0; UniProt Q9QX70; UniProt P07522 Egf; UniProt P98077 SHC2; UniProt P62993 GRB2; UniProt P04049 RAF1
- EGF-pEGFR-2-pShc-Grb2-MEKK1apRafbMEKcdef: symbol species_163; initial 0; UniProt Q9QX70; UniProt P07522 Egf; UniProt P98077 SHC2; UniProt P62993 GRB2; UniProt P04049 RAF1; UniProt Q02750 MAP2K1
- EGF-pEGFR-2-pShc-Grb2-MEKK1apRafbpMEKcdef: symbol species_164; initial 0; UniProt Q9QX70; UniProt P07522 Egf; UniProt P98077 SHC2; UniProt P62993 GRB2; UniProt P04049 RAF1; UniProt Q02750 MAP2K1
- EGF-pEGFR-2-pShc-Grb2-MEKK1apRafbppMEKcdef: symbol species_165; initial 0; UniProt Q9QX70; UniProt P07522 Egf; UniProt P98077 SHC2; UniProt P62993 GRB2; UniProt P04049 RAF1; UniProt Q02750 MAP2K1
- EGF-pEGFR-2-Grb2-MEKK1apRafbcdef: symbol species_166; initial 0; UniProt Q9QX70; UniProt P07522 Egf; UniProt P62993 GRB2; UniProt P04049 RAF1
- EGF-pEGFR-2-Grb2-MEKK1apRafbMEKcdef: symbol species_167; initial 0; UniProt Q9QX70; UniProt P07522 Egf; UniProt P62993 GRB2; UniProt P04049 RAF1; UniProt Q02750 MAP2K1
- EGF-pEGFR-2-Grb2-MEKK1apRafbpMEKcdef: symbol species_168; initial 0; UniProt Q9QX70; UniProt P07522 Egf; UniProt P62993 GRB2; UniProt P04049 RAF1; UniProt Q02750 MAP2K1
- EGF-pEGFR-2-Grb2-MEKK1apRafbppMEKcdef: symbol species_169; initial 0; UniProt Q9QX70; UniProt P07522 Egf; UniProt P62993 GRB2; UniProt P04049 RAF1; UniProt Q02750 MAP2K1
- EGF-pEGFR-2-pShc-Grb2-MEKK1abMEKcdRhoGTPef: symbol species_170; initial 0; UniProt Q9QX70; UniProt P07522 Egf; UniProt P98077 SHC2; UniProt P62993 GRB2; UniProt Q02750 MAP2K1; UniProt P61586 RHOA
- EGF-pEGFR-2-pShc-Grb2-MEKK1abppMEKcdRhoGTPef: symbol species_171; initial 0; UniProt Q9QX70; UniProt P07522 Egf; UniProt P98077 SHC2; UniProt P62993 GRB2; UniProt Q02750 MAP2K1; UniProt P61586 RHOA
- EGF-pEGFR-2-Grb2-MEKK1abMEKcdRhoGTPef: symbol species_172; initial 0; UniProt Q9QX70; UniProt P07522 Egf; UniProt P62993 GRB2; UniProt Q02750 MAP2K1; UniProt P61586 RHOA
- EGF-pEGFR-2-Grb2-MEKK1abppMEKcdRhoGTPef: symbol species_173; initial 0; UniProt Q9QX70; UniProt P07522 Egf; UniProt P62993 GRB2; UniProt Q02750 MAP2K1; UniProt P61586 RHOA
- EGF-pEGFR-2-pShc-Grb2-MEKK1aRafbMEKcdRhoGTPef: symbol species_174; initial 0; UniProt Q9QX70; UniProt P07522 Egf; UniProt P98077 SHC2; UniProt P62993 GRB2; UniProt P04049 RAF1; UniProt Q02750 MAP2K1; UniProt P61586 RHOA
- EGF-pEGFR-2-pShc-Grb2-MEKK1aRafbcdRhoGTPef: symbol species_175; initial 0; UniProt Q9QX70; UniProt P07522 Egf; UniProt P98077 SHC2; UniProt P62993 GRB2; UniProt P04049 RAF1; UniProt P61586 RHOA
- EGF-pEGFR-2-Grb2-MEKK1aRafbMEKcdRhoGTPef: symbol species_176; initial 0; UniProt Q9QX70; UniProt P07522 Egf; UniProt P62993 GRB2; UniProt P04049 RAF1; UniProt Q02750 MAP2K1
- EGF-pEGFR-2-Grb2-MEKK1aRafbcdRhoGTPef: symbol species_177; initial 0; UniProt Q9QX70; UniProt P07522 Egf; UniProt P62993 GRB2; UniProt P04049 RAF1; UniProt P61586 RHOA
- EGF-pEGFR-2-pShc-Grb2-MEKK1abppMEKcERKdef: symbol species_178; initial 0; UniProt Q9QX70; UniProt P07522 Egf; UniProt P98077 SHC2; UniProt P62993 GRB2; UniProt P04049 RAF1; UniProt Q02750 MAP2K1; UniProt P28482 MAPK1
- EGF-pEGFR-2-pShc-Grb2-MEKK1abppMEKcpERKdef: symbol species_179; initial 0; UniProt Q9QX70; UniProt P07522 Egf; UniProt P98077 SHC2; UniProt P62993 GRB2; UniProt P04049 RAF1; UniProt Q02750 MAP2K1; UniProt P28482 MAPK1
- EGF-pEGFR-2-pShc-Grb2-MEKK1abppMEKcppERKdef: symbol species_180; initial 0; UniProt Q9QX70; UniProt P07522 Egf; UniProt P98077 SHC2; UniProt P62993 GRB2; UniProt Q02750 MAP2K1; UniProt P28482 MAPK1
- EGF-pEGFR-2-Grb2-MEKK1abppMEKcERKdef: symbol species_181; initial 0; UniProt Q9QX70; UniProt P07522 Egf; UniProt P62993 GRB2; UniProt Q02750 MAP2K1; UniProt P28482 MAPK1
- EGF-pEGFR-2-Grb2-MEKK1abppMEKcpERKdef: symbol species_182; initial 0; UniProt Q9QX70; UniProt P07522 Egf; UniProt P62993 GRB2; UniProt Q02750 MAP2K1; UniProt P28482 MAPK1
- EGF-pEGFR-2-Grb2-MEKK1abppMEKcppERKdef: symbol species_183; initial 0; UniProt Q9QX70; UniProt P07522 Egf; UniProt P62993 GRB2; UniProt Q02750 MAP2K1; UniProt P28482 MAPK1
- EGF-pEGFR-2-pShc-Grb2-MEKK1aRafbppMEKcERKdef: symbol species_184; initial 0; UniProt Q9QX70; UniProt P07522 Egf; UniProt P98077 SHC2; UniProt P62993 GRB2; UniProt P04049 RAF1; UniProt Q02750 MAP2K1; UniProt P28482 MAPK1
- EGF-pEGFR-2-pShc-Grb2-MEKK1aRafbppMEKcpERKdef: symbol species_185; initial 0; UniProt Q9QX70; UniProt P07522 Egf; UniProt P98077 SHC2; UniProt P62993 GRB2; UniProt P04049 RAF1; UniProt Q02750 MAP2K1; UniProt P28482 MAPK1
- EGF-pEGFR-2-pShc-Grb2-MEKK1aRafbppMEKcppERKdef: symbol species_186; initial 0; UniProt Q9QX70; UniProt P07522 Egf; UniProt P98077 SHC2; UniProt P62993 GRB2; UniProt P04049 RAF1; UniProt Q02750 MAP2K1; UniProt P28482 MAPK1
- EGF-pEGFR-2-Grb2-MEKK1aRafbppMEKcERKdef: symbol species_187; initial 0; UniProt Q9QX70; UniProt P07522 Egf; UniProt P62993 GRB2; UniProt P04049 RAF1; UniProt Q02750 MAP2K1; UniProt P28482 MAPK1
- EGF-pEGFR-2-Grb2-MEKK1aRafbppMEKcpERKdef: symbol species_188; initial 0; UniProt Q9QX70; UniProt P07522 Egf; UniProt P62993 GRB2; UniProt P04049 RAF1; UniProt Q02750 MAP2K1; UniProt P28482 MAPK1
- EGF-pEGFR-2-Grb2-MEKK1aRafbppMEKcppERKdef: symbol species_189; initial 0; UniProt Q9QX70; UniProt P07522 Egf; UniProt P62993 GRB2; UniProt P04049 RAF1; UniProt Q02750 MAP2K1; UniProt P28482 MAPK1
- EGF-pEGFR-2-pShc-Grb2-MEKK1aRafbppMEKcdRhoGTPepRhoGAPf: symbol species_190; initial 0; UniProt Q9QX70; UniProt P07522 Egf; UniProt P98077 SHC2; UniProt P62993 GRB2; UniProt P04049 RAF1; UniProt Q02750 MAP2K1; UniProt P61586 RHOA
- EGF-pEGFR-2-Grb2-MEKK1aRafbppMEKcdRhoGTPepRhoGAPf: symbol species_191; initial 0; UniProt Q9QX70; UniProt P07522 Egf; UniProt P62993 GRB2; UniProt P04049 RAF1; UniProt Q02750 MAP2K1; UniProt P61586 RHOA
- EGF-pEGFR-2-pShc-Grb2-MEKK1aRafbcdRhoGTPepRhoGAPf: symbol species_192; initial 0; UniProt Q9QX70; UniProt P07522 Egf; UniProt P61586 RHOA; UniProt P98077 SHC2; UniProt P62993 GRB2; UniProt P04049 RAF1
- EGF-pEGFR-2-Grb2-MEKK1aRafbcdRhoGTPepRhoGAPf: symbol species_193; initial 0; UniProt Q9QX70; UniProt P07522 Egf; UniProt P61586 RHOA; UniProt P62993 GRB2; UniProt P04049 RAF1

Reactions
1. R1: EGF + EGFR <=> EGF-EGFR
   rate = compartment_0 * (k1 * species_0 * species_1 - k2 * species_2)
   with k1 = 100 uM 1 s 1, k2 = 0.0038 sec 1
   GO:0005154
2. R2: 2 EGF-EGFR <=> EGF-EGFR-2
   rate = compartment_0 * (k1 * species_2 * species_2 - k2 * species_3)
   with k1 = 10 uM 1 s 1, k2 = 0.02 sec 1
   GO:0046983
3. R3: EGF-EGFR-2 => EGF-pEGFR-2
   rate = compartment_0 * k1 * species_3
   with k1 = 2.014 sec 1
   EC 2.7.11.1, GO:0006468
4. R4: EGF-pEGFR-2 + SHP <=> EGF-pEGFR-2-SHP
   rate = compartment_0 * (k1 * species_4 * species_5 - k2 * species_6)
   with k1 = 3.14 uM 1 s 1, k2 = 0.2 sec 1
   GO:0005515
5. R5: EGF-pEGFR-2-SHP => EGF-EGFR-2 + SHP
   rate = compartment_0 * k1 * species_6
   with k1 = 0.2661 sec 1
   EC 3.1.3.16, GO:0006470, GO:0004725
6. R6: EGF-pEGFR-2 + Shc <=> EGF-pEGFR-2-Shc
   rate = compartment_0 * (k1 * species_4 * species_7 - k2 * species_8)
   with k1 = 90 uM 1 s 1, k2 = 0.6 sec 1
   GO:0051425, GO:0042169
7. R7: EGF-pEGFR-2-Shc => EGF-pEGFR-2-pShc
   rate = compartment_0 * k1 * species_8
   with k1 = 0.5838 sec 1
   EC 2.7.11.1, GO:0006468, GO:0004716
8. R8: EGF-pEGFR-2-pShc <=> EGF-pEGFR-2 + pShc
   rate = compartment_0 * (k1 * species_9 - k2 * species_4 * species_10)
   with k1 = 4.481 sec 1, k2 = 0.3 uM 1 s 1
   GO:0043241
9. R9: pShc + SHP <=> pShc-SHP
   rate = compartment_0 * (k1 * species_10 * species_5 - k2 * species_11)
   with k1 = 3.114 uM 1 s 1, k2 = 0.2 sec 1
   EC 3.1.3.16, GO:0006470
10. R10: pShc-SHP => Shc + SHP
   rate = compartment_0 * k1 * species_11
   with k1 = 0.2661 sec 1
   EC 3.1.3.48, GO:0004725
11. R11: EGF-pEGFR-2-pShc + Grb2 <=> EGF-pEGFR-2-pShc-Grb2
   rate = compartment_0 * (k1 * species_9 * species_12 - k2 * species_13)
   with k1 = 3 uM 1 s 1, k2 = 0.1 sec 1
   GO:0042169, GO:0051425
12. R12: EGF-pEGFR-2-pShc-Grb2 + SOS <=> EGF-pEGFR-2-pShc-Grb2-SOS
   rate = compartment_0 * (k1 * species_13 * species_14 - k2 * species_15)
   with k1 = 10 uM 1 s 1, k2 = 0.0214 sec 1
   GO:0005068, GO:0005070, GO:0017124
13. R13: Grb2 + SOS <=> Grb2-SOS
   rate = compartment_0 * (k1 * species_12 * species_14 - k2 * species_16)
   with k1 = 0.1 uM 1 s 1, k2 = 0.0015 sec 1
   GO:0005515
14. R14: EGF-pEGFR-2-pShc + Grb2-SOS <=> EGF-pEGFR-2-pShc-Grb2-SOS
   rate = compartment_0 * (k1 * species_9 * species_16 - k2 * species_15)
   with k1 = 10 uM 1 s 1, k2 = 0.045 sec 1
   GO:0042169, GO:0051425
15. R15: EGF-pEGFR-2-pShc-Grb2-SOS + RasGDP <=> EGF-pEGFR-2-pShc-Grb2-SOS-RasGDP
   rate = compartment_0 * (k1 * species_15 * species_17 - k2 * species_18)
   with k1 = 202.9 uM 1 s 1, k2 = 0.18 sec 1
   GO:0005515
16. R16: EGF-pEGFR-2-pShc-Grb2-SOS-RasGDP => EGF-pEGFR-2-pShc-Grb2-SOS + RasGTP
   rate = compartment_0 * k1 * species_18
   with k1 = 0.1434 sec 1
   GO:0005525
17. R17: EGF-pEGFR-2 + Grb2 <=> EGF-pEGFR-2-Grb2
   rate = compartment_0 * (k1 * species_4 * species_12 - k2 * species_20)
   with k1 = 3 uM 1 s 1, k2 = 0.05 sec 1
   GO:0005515
18. R18: EGF-pEGFR-2-Grb2 + SOS <=> EGF-pEGFR-2-Grb2-SOS
   rate = compartment_0 * (k1 * species_20 * species_14 - k2 * species_21)
   with k1 = 10 uM 1 s 1, k2 = 0.06 sec 1
   GO:0005515
19. R19: EGF-pEGFR-2 + Grb2-SOS <=> EGF-pEGFR-2-Grb2-SOS
   rate = compartment_0 * (k1 * species_4 * species_16 - k2 * species_21)
   with k1 = 2.734 uM 1 s 1, k2 = 0.025 sec 1
   GO:0042169, GO:0051425
20. R20: EGF-pEGFR-2-Grb2-SOS + RasGDP <=> EGF-pEGFR-2-Grb2-SOS-RasGDP
   rate = compartment_0 * (k1 * species_21 * species_17 - k2 * species_22)
   with k1 = 202.9 uM 1 s 1, k2 = 0.18 sec 1
   GO:0005070
21. R21: EGF-pEGFR-2-Grb2-SOS-RasGDP => EGF-pEGFR-2-Grb2-SOS + RasGTP
   rate = compartment_0 * k1 * species_22
   with k1 = 0.1434 sec 1
   GO:0046579
22. R22: Raf + RasGTP <=> Raf-RasGTP
   rate = compartment_0 * (k1 * species_23 * species_19 - k2 * species_24)
   with k1 = 1.754 uM 1 s 1, k2 = 0.05 sec 1
   GO:0000185
23. R23: Raf-RasGTP => pRaf + RasGTP
   rate = compartment_0 * k1 * species_24
   with k1 = 0.7624 sec 1
   GO:0043241, GO:0006468
24. R24: pRaf + MEK <=> pRaf-MEK
   rate = compartment_0 * (k1 * species_25 * species_26 - k2 * species_27)
   with k1 = 4 uM 1 s 1, k2 = 0.01833 sec 1
   GO:0005515
25. R25: pRaf-MEK => pRaf + pMEK
   rate = compartment_0 * k1 * species_27
   with k1 = 3.5 sec 1
   EC 2.7.11.1, GO:0043241, GO:0004674
26. R26: pRaf + pMEK <=> pRaf-pMEK
   rate = compartment_0 * (k1 * species_25 * species_28 - k2 * species_29)
   with k1 = 4 uM 1 s 1, k2 = 0.01833 sec 1
   GO:0006461
27. R27: pRaf-pMEK => pRaf + ppMEK
   rate = compartment_0 * k1 * species_29
   with k1 = 2.9 sec 1
   EC 2.7.11.1, GO:0043241, GO:0004674
28. R28: ppMEK + ERK <=> ppMEK-ERK
   rate = compartment_0 * (k1 * species_30 * species_31 - k2 * species_32)
   with k1 = 3 uM 1 s 1, k2 = 0.033 sec 1
   GO:0000187, GO:0006461
29. R29: ppMEK-ERK => ppMEK + pERK
   rate = compartment_0 * k1 * species_32
   with k1 = 16 sec 1
   EC 2.7.12.2, GO:0000187, GO:0004708
30. R30: ppMEK + pERK <=> ppMEK-pERK
   rate = compartment_0 * (k1 * species_30 * species_33 - k2 * species_34)
   with k1 = 3 uM 1 s 1, k2 = 0.033 sec 1
   GO:0006461
31. R31: ppMEK-pERK => ppMEK + ppERK
   rate = compartment_0 * k1 * species_34
   with k1 = 5.7 sec 1
   EC 2.7.12.2, GO:0043241, GO:0004708
32. R32: pRaf + Pase <=> pRaf-Pase
   rate = compartment_0 * (k1 * species_25 * species_36 - k2 * species_37)
   with k1 = 71.7 uM 1 s 1, k2 = 0.2 sec 1
   GO:0019902
33. R33: pRaf-Pase => Raf + Pase
   rate = compartment_0 * k1 * species_37
   with k1 = 1 sec 1
   GO:0016791
34. R34: ppMEK + PP2A <=> ppMEK-PP2A
   rate = compartment_0 * (k1 * species_30 * species_38 - k2 * species_39)
   with k1 = 14.3 uM 1 s 1, k2 = 0.8 sec 1
   GO:0019902
35. R35: ppMEK-PP2A => pMEK + PP2A
   rate = compartment_0 * k1 * species_39
   with k1 = 0.058 sec 1
   EC 3.1.3.16, GO:0004721